Nicotinamide riboside kinase (NRK1, YNL129W, UniProt P53915); also called NRK, NmR-K, Nicotinic acid riboside kinase, Ribosylnicotinamide kinase, RNK, Ribosylnicotinic acid kinase

Organism: Saccharomyces cerevisiae S288C
EC: 2.7.1.22, 2.7.1.173
General function: Involved in ATP binding
Specific function: Catalyzes the phosphorylation of nicotinamide riboside (NR) and nicotinic acid riboside (NaR) to form nicotinamide mononucleotide (NMN) and nicotinic acid mononucleotide (NaMN)

Reactions:
Nicotinamide riboside + Adenosine triphosphate => Nicotinamide ribotide + ADP + hydron
Adenosine triphosphate + Nicotinate D-ribonucleoside => ADP + hydron + nicotinic acid D-ribonucleotide
Adenosine triphosphate + Nicotinamide riboside => hydron + Nicotinamide ribotide + ADP

Pathways:
NAD metabolism (PW002421); Nicotinate and nicotinamide metabolism (ec00760)

Metabolites:
Nicotinamide riboside; Adenosine triphosphate; Nicotinamide ribotide; Nicotinate D-ribonucleoside; Nicotinic acid mononucleotide; nicotinic acid D-ribonucleotide; hydron; ADP

Gene Ontology:
Function: purine nucleoside binding; adenyl nucleotide binding; adenyl ribonucleotide binding; ATP binding; kinase activity; catalytic activity; transferase activity; transferase activity, transferring phosphorus-containing groups; binding; nucleoside binding
Process: metabolic process

References:
PMID 15137942, PMID 8619318, PMID 9169873, PMID 17322287, PMID 14562106